Caption: A landscape of molecular response in rice leaves at early stage of salt stress. The left panel: The salt treatment induced water shortage, ABA signaling and ROS burst. These signals would affect upper part of rice plants through several different pathways after several hours of salt stress. (1) ABA and ROS transports to leaves and close stomata and disturb photosynthetic metabolism, which will cause over excessive generation of ROS, and subsequently destroy the membrane system of cells if the ROS cleavage system does not function efficiency, finally make cell death and leave senescence (Apel and Hirt ; Chaves et al. ; Hu et al. ). (2) At early stage of salt stress, water shortage triggered ROS burst down regulated chloroplast development and photosynthetic components (Formentin et al. ), which will subsequently reduce photosynthesis activity in leaf cells, and then reduce the ROS accumulation (Huang et al. ; Ponce et al. ; Wang et al. ). (3) ROS and ABA and other plant hormone signaling turn down the ribosome, which is responsible for protein synthesis. Reduction protein synthesis will reduce energy consumption of the plants (Moin et al. ). However, basic protein synthetic activity is still necessary, because stress proteins are required for stress tolerance. (4) Genes involved in carbohydrate and amino acids metabolism were regulated to a new balance status after sensing the ROS, ABA and other hormone signals (Ponce et al. ). This pathway and (3) participates in regulation of protein biosynthesis, modulating abundance of stress proteins, such as ROS cleavages (Ponce et al. ). The integrated regulations in different pathways at early stage of salt stress may finally control longevity of leaves under continuous salt stress conditions (Hu et al. ). Other regulations not discussed here could also found from (Ponce et al. ). The right panel: Expressions of genes responsible for these modulations could be regulated through a variety-specific manner on both transcriptional and mRNA splicing levels
Paper: Variety-Specific Transcriptional and Alternative Splicing Regulations Modulate Salt Tolerance in Rice from Early Stage of Stress. Guihua Jian, et al. Rice (N Y). 2022;15:56. PMC9633917, F9
Pathway figure: Variety-Specific Transcriptional and Alternative Splicing Regulations Modulate Salt Tolerance in Rice from Early Stage of Stress
